L-seryl-AMP(1-) (Homo sapiens): relations recorded in HumanCyc
These relations were computed from reaction records, so a cited paper may support only one of the underlying steps.

L-seryl-AMP(1-) is produced from L-serine zwitterion.